Ortholog: DNA-directed RNA polymerase III subunit RPC1
KEGG ortholog K03018
Symbol: RPC1, POLR3A
EC: 2.7.7.6

## Pathways
  RNA polymerase (map03020)
  Cytosolic DNA-sensing pathway (map04623)

## Diseases
  Hypomyelinating leukodystrophy (H00679)
  Wiedemann-Rautenstrauch syndrome (H02917)

## Functional classification
  KEGG Orthology (KO) > Brite Hierarchies > Protein families: genetic information processing > Transcription machinery
  Enzymes > 2. Transferases > 2.7  Transferring phosphorus-containing groups > 2.7.7  Nucleotidyltransferases > 2.7.7.6  DNA-directed RNA polymerase
  Transcription machinery > Eukaryotic type > RNA polymerase III system > RNA polymerase III > Core subunits
  RNA polymerases [br01611.html] > RNA polymerases in prokaryotes and eukaryotes

## Genes in model organisms
  Homo sapiens (human): POLR3A
  Mus musculus (house mouse): Polr3a
  Drosophila melanogaster (fruit fly): Polr3A
  Caenorhabditis elegans (nematode): rpc-1
  Saccharomyces cerevisiae (budding yeast): RPO31
  Arabidopsis thaliana (thale cress): NRPC1
  Rattus norvegicus (rat): Polr3a
  Danio rerio (zebrafish): polr3a
  Schizosaccharomyces pombe (fission yeast): rpc1
  Oryza sativa japonica (Japanese rice): 4336254

## Cross-references
  COG: COG0086
  GO: 0003899

## References
  Chiu YH et al. RNA polymerase III detects cytosolic DNA and induces type I interferons through the RIG-I pathway. Cell 138:576-91 (2009) doi:10.1016/j.cell.2009.06.015
